ERICH4 (Homo sapiens): relations recorded in Comparative Toxicogenomics Database

ERICH4 is affected by O-methyleugenol [PMID 32234424]; aldehyde [PMID 25014914]; benzo[a]pyrene [PMID 27901495, 32234424]; butanal [PMID 26079696]; pentanal [PMID 26079696]; propanal [PMID 26079696]; silicon dioxide [PMID 34973136]; valproic acid [PMID 25979313].